# AP-5 Adaptor complex
Organism: Homo sapiens
Complex Portal accession: CPX-5181
Also called: AP-5 complex; Adaptor protein complex 5
Assembly: Heterotetramer

Adaptor complex that forms a non clathrin-associated coat on vesicles and is involved in endosomal trafficking. AP-5 is expressed at lower than AP-1, -2 and -3 complexes. AP-5 deficiency is associated with progressive spastic paraplegia.

Properties: Member of the adaptor protein (AP) complex family, which includes AP-1, AP-2, AP-3, AP-4 and AP-5 complex. All AP complexes are made of four different types of adaptin chains: one small sigma chain; one medium mu chain; and two large chains, a beta and gamma in AP-1, alpha in AP-2, delta in AP-3, epsilon in AP-4 and zeta in AP-5. AP complexes also share similar structure, constituted of an 90 × 70 × 70 A globular core or head flanked by two approximately 30 A globular appendages or ears. The stalk or hinge that joins the head to the ears is thought to be flexible because the disposition of the ears with respect to the head can vary.

Gene Ontology: vesicle-mediated transport (GO:0016192); cargo adaptor activity (GO:0140312); AP-5 adaptor complex (GO:0044599); late endosome (GO:0005770)

Components:
- AP5Z1 (AP-5 complex subunit zeta-1, UniProt O43299), 1 copy
- AP5B1 (AP-5 complex subunit beta-1, UniProt Q2VPB7), 1 copy
- AP5M1 (AP-5 complex subunit mu-1, UniProt Q9H0R1), 1 copy
- AP5S1 (AP-5 complex subunit sigma-1, UniProt Q9NUS5), 1 copy

Evidence: biological system reconstruction evidence based on inference from background scientific knowledge used in manual assertion (ECO:0005547)
References: PMID 22022230, PMID 23167973, PMID 10611976